Regulated operon: rrnD
Species: Bacillus subtilis 168
Database: DBTBS 4.1

Genes; Synonyms; Direction; Genome position; function, COG ID and conserved groups, where given
rrnD-16S; +; 946030..947583; ribosomal RNA-16S
rrnD-23S; +; 947751..950679; ribosomal RNA-23S
rrnD-5S; +; 950791..950906; ribosomal RNA-5S
trnD-Asn; trnR, trnR; +; 950916..950990; transfer RNA-Asn
trnD-Ser; trnR, trnR; +; 950996..951087; transfer RNA-Ser
trnD-Glu; trnR, trnR; +; 951122..951196; transfer RNA-Glu
trnD-Val; trnR, trnR; +; 951203..951278; transfer RNA-Val
trnD-Met; trnR, trnR; +; 951288..951364; transfer RNA-Met
trnD-Asp; trnR, trnR; +; 951376..951452; transfer RNA-Asp
trnD-Phe; trnR, trnR; +; 951465..951540; transfer RNA-Phe
trnD-Thr; trnR, trnR; +; 951546..951621; transfer RNA-Thr
trnD-Tyr; trnR, trnR; +; 951641..951725; transfer RNA-Tyr
trnD-Trp; trnR, trnR; +; 951731..951804; transfer RNA-Trp
trnD-His; trnR, trnR; +; 951829..951904; transfer RNA-His
trnD-Gln; trnR, trnR; +; 951914..951988; transfer RNA-Gln
trnD-Gly; trnR, trnR; +; 952035..952109; transfer RNA-Gly
trnD-Cys; trnR, trnR; +; 952115..952188; transfer RNA-Cys
trnD-Leu1; trnR, trnR; +; 952193..952281; transfer RNA-Leu
trnD-Leu2; trnR, trnR; +; 952547..952631; transfer RNA-Leu
Operon evidence: Northern blotting; S1 nuclease mapping
Reference: Wawrousek EF, et al. (1984), Vold BS, et al. (1988)
Comments: The Northern blotting experiments showed the position of the terminators, but did not determine if all genes belong to the same operon. The readthrough terminator downstream of trnD-Leu1 prevents most transcripts to continue into trnD-Leu2, which is therefore mainly transcribed from its own promoter.
Binding factor
Regulation; Location; Absolute position; Binding seq.(cis-element); Experimental evidence
SigA; Promoter; ND; 946379..946441; AAAAAGGTGTTGACTCTGATTCTTGACCGTGTTATATTATTAAACGTCGCTGATGCGCTTCTG
Jarvis ED, et al. (1990): HM
SigA; Promoter; ND; 946476..946538; AAAAAAACATTTGACAAAAGAAAGTCAAAATGTTATATTAATAAAGTCGCTTCAACAAGAAGT
Jarvis ED, et al. (1990): HM
SigA; Promoter; -39:+12; 951403..951453; AACACTTGATTTTCTCAAGAATACATAGTATAATGTTAAATGTCACTGAAA
Vold BS, et al. (1988): S1
SigA; Promoter; -47:+13; 953138..953197; TTTTTTGAAATACGTTGACACTTTATGAGATCCATGATATATTTATATTCGTCGGTTAGA
Vold BS, et al. (1988): S1
Terminator sequence; Absolute position; Position from stop codon; Free energy [kcal/mol]
Downstream of
GAAAAACCCGTTTCTTAACAGAAACGGGTTTTTATTTTTTATT >>>>>>>>> <<<<<<<<<
trnD-Leu2
GAAAAGGAGCCTCGGCTCCTTTTTATACTTACTC >>>>> <<<<<
trnD-Leu2
ATTAATGATCTACATAAGTAGATCATTTTTTTAATGCTTT >>>>>>>> <<<<<<<<
trnD-Leu2
